Organism: Mus musculus

Receptors in cell-cell communication lists:
1. Egf (Pro-epidermal growth factor): listed by Baccin 2020, OmniPath ligrecextra; most lists have ligand and receptor the other way round; membrane ligand; curators' verdict: not expressed

Ligand: Erbb4
Protein name: Receptor tyrosine-protein kinase erbB-4